Curated chemical-gene interactions, Comparative Toxicogenomics Database
Organism: Rattus norvegicus

The compound results in decreased expression of mRNA:
- Acta2, Atg5, Becn1, Col1a1, Fn1, Map1lc3b (PMID 30611790)

The compound results in decreased expression of protein:
- Acta2, Atg5, Becn1, Fn1 (PMID 30611790)

The compound results in increased expression of mRNA:
- Crh, Pomc (PMID 8552307)

The compound results in increased phosphorylation of protein:
- Mtor, Pik3r1 (PMID 30611790)

The compound results in decreased cleavage of protein:
- Map1lc3b (PMID 30611790)

The compound results in increased expression of protein:
- Pomc (PMID 8552307)

Interactions in context:
- the compound inhibits the reaction [dibutyldichlorotin results in increased expression of ACTA2 mRNA] (PMID 30611790)
- the compound inhibits the reaction [dibutyldichlorotin results in increased expression of ACTA2 protein] (PMID 30611790)
- the compound inhibits the reaction [Dimethylnitrosamine results in increased expression of ACTA2 protein] (PMID 17534399)
- the compound inhibits the reaction [Carbon Tetrachloride results in decreased expression of ALB protein] (PMID 17278221)
- the compound inhibits the reaction [dibutyldichlorotin results in increased expression of ATG5 mRNA] (PMID 30611790)
- the compound inhibits the reaction [dibutyldichlorotin results in increased expression of ATG5 protein] (PMID 30611790)
- the compound inhibits the reaction [dibutyldichlorotin results in increased expression of BECN1 mRNA] (PMID 30611790)
- the compound inhibits the reaction [dibutyldichlorotin results in increased expression of BECN1 protein] (PMID 30611790)
- Acetylcysteine promotes the reaction [the compound inhibits the reaction [Ceruletide results in increased cleavage of CASP1 protein]] (PMID 38462915)
- the compound inhibits the reaction [Ceruletide results in increased cleavage of CASP1 protein] (PMID 38462915)
- Acetylcysteine promotes the reaction [the compound inhibits the reaction [Ceruletide results in increased expression of CGAS protein]] (PMID 38462915)
- the compound inhibits the reaction [Ceruletide results in increased expression of CGAS protein] (PMID 38462915)
- the compound inhibits the reaction [dibutyldichlorotin results in increased expression of COL1A1 mRNA] (PMID 30611790)
- the compound inhibits the reaction [Ceruletide results in increased activity of CRP protein] (PMID 38462915)
- the compound inhibits the reaction [dibutyldichlorotin results in increased expression of FN1 mRNA] (PMID 30611790)
- the compound inhibits the reaction [dibutyldichlorotin results in increased expression of FN1 protein] (PMID 30611790)
- the compound inhibits the reaction [Ceruletide results in increased secretion of IL18 protein] (PMID 38462915)
- the compound inhibits the reaction [Ceruletide results in increased secretion of IL1B protein] (PMID 38462915)
- the compound inhibits the reaction [Carbon Tetrachloride results in increased expression of IL6 protein] (PMID 17278221)
- 2-(4-morpholinyl)-8-phenyl-4H-1-benzopyran-4-one inhibits the reaction [the compound results in decreased cleavage of MAP1LC3B protein] (PMID 30611790)
- 2-(4-morpholinyl)-8-phenyl-4H-1-benzopyran-4-one inhibits the reaction [the compound results in increased expression of MAP1LC3B protein] (PMID 30611790)
- the compound inhibits the reaction [dibutyldichlorotin results in increased cleavage of MAP1LC3B protein] (PMID 30611790)
- the compound inhibits the reaction [dibutyldichlorotin results in increased expression of MAP1LC3B mRNA] (PMID 30611790)
- the compound inhibits the reaction [Sirolimus results in increased cleavage of MAP1LC3B protein] (PMID 30611790)
- Sirolimus inhibits the reaction [the compound results in decreased cleavage of MAP1LC3B protein] (PMID 30611790)
- the compound inhibits the reaction [dibutyldichlorotin results in increased expression of MMP13 mRNA] (PMID 30611790)
- the compound inhibits the reaction [dibutyldichlorotin results in increased expression of MMP13 protein] (PMID 30611790)
- the compound inhibits the reaction [dibutyldichlorotin results in increased expression of MMP2 mRNA] (PMID 30611790)
- the compound inhibits the reaction [dibutyldichlorotin results in increased expression of MMP2 protein] (PMID 30611790)
- the compound inhibits the reaction [dibutyldichlorotin results in decreased phosphorylation of MTOR protein] (PMID 30611790)
- the compound inhibits the reaction [Carbon Tetrachloride results in decreased expression of NFKBIA protein] (PMID 17278221)
- Acetylcysteine promotes the reaction [the compound inhibits the reaction [Ceruletide results in increased expression of NLRP3 protein]] (PMID 38462915)
- the compound inhibits the reaction [Ceruletide results in increased expression of NLRP3 protein] (PMID 38462915)
- the compound inhibits the reaction [dibutyldichlorotin results in decreased phosphorylation of PIK3R1 protein] (PMID 30611790)
- the compound inhibits the reaction [Carbon Tetrachloride results in increased expression of RELA protein] (PMID 17278221)
- the compound inhibits the reaction [dibutyldichlorotin results in increased expression of SMAD3 protein] (PMID 30611790)
- the compound inhibits the reaction [dibutyldichlorotin results in increased expression of SMAD3 protein modified form] (PMID 30611790)
- the compound inhibits the reaction [dibutyldichlorotin results in decreased expression of SMAD7 protein] (PMID 30611790)
- the compound inhibits the reaction [Ceruletide results in decreased expression of SOD1 protein] (PMID 38462915)
- the compound inhibits the reaction [dibutyldichlorotin results in decreased expression of SQSTM1 protein] (PMID 30611790)
- Acetylcysteine promotes the reaction [the compound inhibits the reaction [Ceruletide results in increased expression of STING1 protein]] (PMID 38462915)
- the compound inhibits the reaction [Ceruletide results in increased expression of STING1 protein] (PMID 38462915)
- the compound inhibits the reaction [dibutyldichlorotin results in increased expression of TGFB1 mRNA] (PMID 30611790)
- the compound inhibits the reaction [dibutyldichlorotin results in increased expression of TGFB1 protein] (PMID 30611790)
- the compound inhibits the reaction [Dimethylnitrosamine results in increased expression of TGFB1 protein] (PMID 17534399)
- the compound inhibits the reaction [dibutyldichlorotin results in increased expression of TIMP1 mRNA] (PMID 30611790)
- the compound inhibits the reaction [dibutyldichlorotin results in increased expression of TIMP1 protein] (PMID 30611790)
- the compound inhibits the reaction [dibutyldichlorotin results in increased expression of TIMP2 mRNA] (PMID 30611790)
- the compound inhibits the reaction [dibutyldichlorotin results in increased expression of TIMP2 protein] (PMID 30611790)
- the compound inhibits the reaction [Carbon Tetrachloride results in increased expression of TNF protein] (PMID 17278221)

Effects on cell and tissue processes:
- 2-(4-morpholinyl)-8-phenyl-4H-1-benzopyran-4-one inhibits the reaction [the compound results in increased activation of protein kinase B activity], in Pancreas, Pancreatic Stellate Cells, Cells, Cultured (PMID 30611790)
- the compound inhibits the reaction [dibutyldichlorotin results in decreased activation of protein kinase B activity], in Pancreas, Pancreatic Stellate Cells (PMID 30611790)
- the compound results in increased activation of protein kinase B activity, in Pancreas, Pancreatic Stellate Cells, Cells, Cultured (PMID 30611790)
- the compound inhibits the reaction [Ceruletide results in increased amylase activity], in Pancreas, Cell Line, Tumor (PMID 38462915)
- the compound inhibits the reaction [Ceruletide results in increased lipase activity], in Pancreas, Cell Line, Tumor (PMID 38462915)
- the compound inhibits the reaction [Ceruletide results in increased negative regulation of ATP biosynthetic process], in Pancreas, Cell Line, Tumor (PMID 38462915)
- 2-(4-morpholinyl)-8-phenyl-4H-1-benzopyran-4-one inhibits the reaction [the compound results in increased negative regulation of autophagy], in Pancreas, Pancreatic Stellate Cells, Cells, Cultured (PMID 30611790)
- the compound results in increased negative regulation of autophagy, in Pancreas, Pancreatic Stellate Cells, Cells, Cultured (PMID 30611790)
- Sirolimus inhibits the reaction [the compound results in increased negative regulation of autophagy], in Pancreas, Pancreatic Stellate Cells, Cells, Cultured (PMID 30611790)
- the compound results in increased negative regulation of cell activation, in Pancreas, Pancreatic Stellate Cells, Cells, Cultured (PMID 30611790)
- the compound inhibits the reaction [Ceruletide results in increased negative regulation of cell population proliferation], in Pancreas, Cell Line, Tumor (PMID 38462915)
- the compound results in increased negative regulation of cell population proliferation, in Pancreas, Pancreatic Stellate Cells, Cells, Cultured (PMID 30611790)
- 2-(4-morpholinyl)-8-phenyl-4H-1-benzopyran-4-one inhibits the reaction [the compound results in increased negative regulation of collagen biosynthetic process], in Pancreas, Pancreatic Stellate Cells, Cells, Cultured (PMID 30611790)
- the compound results in increased negative regulation of collagen biosynthetic process, in Pancreas, Pancreatic Stellate Cells, Cells, Cultured (PMID 30611790)
- the compound inhibits the reaction [Ceruletide results in increased negative regulation of mitochondrial membrane potential], in Pancreas, Cell Line, Tumor (PMID 38462915)
- the compound inhibits the reaction [dibutyldichlorotin results in increased positive regulation of autophagy], in Pancreas, Pancreatic Stellate Cells (PMID 30611790)
- the compound inhibits the reaction [dibutyldichlorotin results in increased positive regulation of cell activation], in Pancreas, Pancreatic Stellate Cells (PMID 30611790)
- the compound inhibits the reaction [dibutyldichlorotin results in increased positive regulation of collagen biosynthetic process], in Pancreas (PMID 30611790)
- the compound inhibits the reaction [dibutyldichlorotin results in increased positive regulation of extracellular matrix assembly], in Pancreas (PMID 30611790)
- the compound inhibits the reaction [Ceruletide results in increased positive regulation of lipid catabolic process], in Pancreas, Cell Line, Tumor (PMID 38462915)
- the compound inhibits the reaction [Ceruletide results in increased positive regulation of pyroptosis], in Pancreas, Cell Line, Tumor (PMID 38462915)
- the compound inhibits the reaction [Ceruletide results in increased positive regulation of reactive oxygen species biosynthetic process], in Pancreas, Cell Line, Tumor (PMID 38462915)

Compound: saikosaponin D (MeSH C025759)
